Endocytic Pathway in Microglia During Health, Aging and Alzheimer’s Disease
The Endocytic Pathway in Microglia During Health, Aging and Alzheimer’s Disease. Santiago Solé-Domènech, et al. Ageing Res Rev. ;32:89-103. PMC5127718, Figure 1

Endocytic mechanisms, namely macropinocytosis, phagocytosis and clathrin-mediated endocytosis, are depicted on the PM. Following receptor-mediated endocytosis, substrates bound to receptors undergo sorting in SEs and receptors are recycled back to the PM either directly from nascent endosomes or via the ERC, whereas nascent phagosomes and macropinosomes fuse with SEs and undergo a similar sorting process (indicated by an asterisk). SEs as well as intermediate phagosomes / macropinosomes containing sorted cargo (IPs and IMs, respectively) mature and adopt a multivesicular morphology (MVBs) where an additional sorting process takes place. Substrates in MVBs eventually reach LEs, which receive enzymes and membrane proteins from the TGN via vesicular trafficking, and the LY. Most degradation occurs in these acidic compartments. In contrast, IPs and IMs acquire enzymatic cargo by fusion with LEs and LYs, giving rise to phagolysosomes and macropinolysosomes. APP cellular trafficking: Surface APP is cleaved by α-secretase followed by extracellular release of the αAPP fragment. However, an important fraction of APP is incorporated into the endocytic pathway by clathrin-mediated endocytosis and processed mainly in SEs and the ERC by BACE1 and γ-secretase, leading to secretion of AICD to the cytosol and Aβ to the lumen of the compartments. Trafficking routes are indicated by black arrows. Fusion events are indicated by pink arrows. Abbreviations: PM, plasma membrane. SE, sorting endosome. ERC, endocytic recycling compartment. IP, intermediate phagosome. IM, intermediate macropinosome. MVB, multivesicular body. TGN, trans-Golgi network. LE, late endosome. LY, lysosome. PLY, phagolysosome. MLY, macropinolysosome. SRA, scavenger receptor class A. APP, amyloid precursor protein. αAPPs, soluble APP N-terminal fragment from α-secretase cleavage. βAPPs, soluble APP N-terminal fragment from β-secretase cleavage. AICD, APP intracellular domain. sAβ, soluble Aβ. fAβ, fibrillar Aβ. LDL, low density lipoprotein. M6PR, mannose-6-phosphate receptors.
